Relations of Homo sapiens ENTPD2 in Recon X, through Pathway Commons
Pathway Commons derived these pairs by rule from the database's reactions. Any PMIDs belong to those reactions, and may not test the pair.

ENTPD2 catalyses a step that follows the step catalysed by ADH1A [PMID 31912, 237878, 4380255, 4436331, 8460164, 8981046 and 3 more]; ADH1B [PMID 31912, 237878, 4380255, 4436331, 8460164, 8981046 and 3 more]; ADH1C [PMID 31912, 237878, 4380255, 4436331, 8460164, 8981046 and 3 more]; ADH4 [PMID 31912, 237878, 4380255, 4436331, 8460164, 8981046 and 3 more]; ADH5 [PMID 31912, 237878, 4380255, 4436331, 8460164, 8981046 and 3 more]; ADH6 [PMID 31912, 237878, 4380255, 4436331, 8460164, 8981046 and 3 more]; ADH7 [PMID 31912, 237878, 4380255, 4436331, 8460164, 8981046 and 3 more]; ESD [PMID 31912, 237878, 4380255, 4436331, 8460164, 8981046 and 3 more]; GPX2 [PMID 31912, 237878, 4380255, 8981046, 9621574, 10781871 and 4 more]; GPX4 [PMID 31912, 237878, 4380255, 8981046, 9621574, 10781871 and 4 more]; GSS [PMID 31912, 237878, 4380255, 8981046, 9621574, 10781871 and 1 more]; HAGH [PMID 31912, 237878, 4380255, 8550579, 8981046, 9621574 and 3 more]; MECR [PMID 31912, 237878, 4380255, 8981046, 9621574, 9639574 and 4 more]; NME1 [PMID 31912, 237878, 1968061, 3511062, 4380255, 8981046 and 5 more]; NME1-NME2 [PMID 31912, 237878, 1968061, 3511062, 4380255, 8981046 and 3 more]; NME2 [PMID 31912, 237878, 1968061, 3511062, 4380255, 8981046 and 5 more]; NME3 [PMID 31912, 237878, 1968061, 3511062, 4380255, 8981046 and 4 more]; NME4 [PMID 31912, 237878, 1968061, 3511062, 4380255, 8981046 and 4 more]; NME5 [PMID 31912, 237878, 1968061, 3511062, 4380255, 8981046 and 4 more]; NME6 [PMID 31912, 237878, 1968061, 3511062, 4380255, 8981046 and 4 more]; NME7 [PMID 31912, 237878, 1968061, 3511062, 4380255, 8981046 and 4 more]; PECR [PMID 31912, 237878, 4380255, 8981046, 9621574, 9639574 and 4 more]; PKLR [PMID 31912, 237878, 1968061, 3511062, 4380255, 8981046 and 3 more]; PKM [PMID 31912, 237878, 1968061, 3511062, 4380255, 8981046 and 3 more]; SLC5A1 [PMID 2490366, 8063771, 8955160, 9676430, 11024018, 11034615 and 1 more].
ENTPD2 catalyses a step that follows the step catalysed by SLC7A9 [PMID 31912, 237878, 4380255, 8981046, 9621574, 10781871 and 4 more].
ENTPD2 catalyses a step that precedes the step catalysed by ADH1A [PMID 31912, 237878, 4380255, 4436331, 8460164, 8981046 and 3 more]; ADH1B [PMID 31912, 237878, 4380255, 4436331, 8460164, 8981046 and 3 more]; ADH1C [PMID 31912, 237878, 4380255, 4436331, 8460164, 8981046 and 3 more]; ADH4 [PMID 31912, 237878, 4380255, 4436331, 8460164, 8981046 and 3 more]; ADH5 [PMID 31912, 237878, 4380255, 4436331, 8460164, 8981046 and 3 more]; ADH6 [PMID 31912, 237878, 4380255, 4436331, 8460164, 8981046 and 3 more]; ADH7 [PMID 31912, 237878, 4380255, 4436331, 8460164, 8981046 and 3 more]; ESD [PMID 31912, 237878, 4380255, 4436331, 8460164, 8981046 and 3 more]; GGT1 [PMID 31912, 237878, 4380255, 8981046, 9621574, 10781871 and 2 more]; GLO1 [PMID 31912, 237878, 4380255, 7684374, 8449929, 8981046 and 3 more]; GPX2 [PMID 31912, 237878, 4380255, 8981046, 9621574, 10781871 and 4 more]; GPX4 [PMID 31912, 237878, 4380255, 8981046, 9621574, 10781871 and 4 more]; MECR [PMID 31912, 237878, 4380255, 8981046, 9621574, 9639574 and 4 more]; NME1 [PMID 31912, 237878, 1968061, 3511062, 4380255, 8981046 and 3 more]; NME1-NME2 [PMID 31912, 237878, 1968061, 3511062, 4380255, 8981046 and 3 more]; NME2 [PMID 31912, 237878, 1968061, 3511062, 4380255, 8981046 and 3 more]; NME3 [PMID 31912, 237878, 1968061, 3511062, 4380255, 8981046 and 3 more]; NME4 [PMID 31912, 237878, 1968061, 3511062, 4380255, 8981046 and 3 more]; NME5 [PMID 31912, 237878, 1968061, 3511062, 4380255, 8981046 and 3 more]; NME6 [PMID 31912, 237878, 1968061, 3511062, 4380255, 8981046 and 3 more]; NME7 [PMID 31912, 237878, 1968061, 3511062, 4380255, 8981046 and 3 more]; NT5C [PMID 692402, 6778226, 8955160, 9676430]; NT5C2 [PMID 692402, 6778226, 8955160, 9676430]; NT5C3A [PMID 692402, 6778226, 8955160, 9676430]; NT5M [PMID 692402, 6778226, 8955160, 9676430].
ENTPD2 catalyses a step that precedes the step catalysed by PECR [PMID 31912, 237878, 4380255, 8981046, 9621574, 9639574 and 4 more]; PKLR [PMID 31912, 237878, 1968061, 3511062, 4380255, 8981046 and 3 more]; PKM [PMID 31912, 237878, 1968061, 3511062, 4380255, 8981046 and 3 more]; RBAK [PMID 692402, 6778226, 8955160, 9676430]; RDH14 [PMID 692402, 6778226, 8955160, 9676430]; SLC7A9 [PMID 31912, 237878, 4380255, 8981046, 9621574, 10781871 and 4 more].
ENTPD2 controls consumption of ADP [PMID 8955160, 9676430]; ATP(4-) [PMID 8955160, 9676430]; glutathionate(1-) [PMID 31912, 237878, 4380255, 8981046, 9621574, 10781871 and 1 more]; glutathione disulfide(2-) [PMID 31912, 237878, 4380255, 8981046, 9621574, 10781871 and 1 more]; water [PMID 8955160, 9676430].
ENTPD2 controls production of adenosine 5'-monophosphate [PMID 8955160, 9676430]; glutathionate(1-) [PMID 31912, 237878, 4380255, 8981046, 9621574, 10781871 and 1 more]; glutathione disulfide(2-) [PMID 31912, 237878, 4380255, 8981046, 9621574, 10781871 and 1 more].